Relations of Homo sapiens SLC20A1 in HumanCyc, through Pathway Commons
These relations were computed from reaction records, so a cited paper may support only one of the underlying steps.

SLC20A1 catalyses a step that follows the step catalysed by ATP1A1 [PMID 2078500, 2430951, 2477373, 2559024, 2838329, 8041748 and 28 more]; ATP1A2 [PMID 2078500, 2430951, 2477373, 2559024, 2838329, 8041748 and 28 more]; ATP1A3 [PMID 2078500, 2430951, 2477373, 2559024, 2838329, 8041748 and 28 more]; ATP1A4 [PMID 2078500, 2430951, 2477373, 2559024, 2838329, 8041748 and 28 more]; ATP1B1 [PMID 2078500, 2430951, 2477373, 2559024, 2838329, 8041748 and 28 more]; ATP1B2 [PMID 2078500, 2430951, 2477373, 2559024, 2838329, 8041748 and 28 more]; ATP1B3 [PMID 2078500, 2430951, 2477373, 2559024, 2838329, 8041748 and 28 more]; FXYD2 [PMID 2078500, 2430951, 2477373, 2559024, 2838329, 8041748 and 21 more]; NKAIN1 [PMID 8041748, 29216956]; NKAIN2 [PMID 8041748, 29216956]; NKAIN3 [PMID 8041748, 29216956]; NKAIN4 [PMID 8041748, 29216956]; SLC24A2 [PMID 8041748, 8815811, 9478004, 10484410, 10662833, 11294880 and 6 more]; SLC24A3 [PMID 8041748, 8815811, 9478004, 10484410, 10662833, 11294880 and 6 more]; SLC24A4 [PMID 8041748, 29216956]; SLC24A5 [PMID 8041748, 29216956]; SLC8A1 [PMID 8041748, 29216956]; SLC8A2 [PMID 2484986, 8041748, 8815811, 12406570, 12750889, 12759754 and 2 more].
SLC20A1 catalyses a step that precedes the step catalysed by ATP1A1 [PMID 2078500, 2430951, 2477373, 2559024, 2838329, 8041748 and 28 more]; ATP1A2 [PMID 2078500, 2430951, 2477373, 2559024, 2838329, 8041748 and 28 more]; ATP1A3 [PMID 2078500, 2430951, 2477373, 2559024, 2838329, 8041748 and 28 more]; ATP1A4 [PMID 2078500, 2430951, 2477373, 2559024, 2838329, 8041748 and 28 more]; ATP1B1 [PMID 2078500, 2430951, 2477373, 2559024, 2838329, 8041748 and 28 more]; ATP1B2 [PMID 2078500, 2430951, 2477373, 2559024, 2838329, 8041748 and 28 more]; ATP1B3 [PMID 2078500, 2430951, 2477373, 2559024, 2838329, 8041748 and 28 more]; FXYD2 [PMID 2078500, 2430951, 2477373, 2559024, 2838329, 8041748 and 21 more]; NKAIN1 [PMID 8041748, 29216956]; NKAIN2 [PMID 8041748, 29216956]; NKAIN3 [PMID 8041748, 29216956]; NKAIN4 [PMID 8041748, 29216956]; SLC24A2 [PMID 8041748, 8815811, 9478004, 10484410, 10662833, 11294880 and 6 more]; SLC24A3 [PMID 8041748, 8815811, 9478004, 10484410, 10662833, 11294880 and 6 more]; SLC24A4 [PMID 8041748, 29216956]; SLC24A5 [PMID 2078500, 8041748, 8288239, 8302848, 8327470, 10198426 and 11 more]; SLC8A1 [PMID 8041748, 29216956]; SLC8A2 [PMID 2484986, 8041748, 8815811, 12406570, 12750889, 12759754 and 2 more].